Bdkrb1
Organism: Mus musculus
Protein name: B1 bradykinin receptor

Ligands in cell-cell communication lists:
- Kng1 (Kininogen-1): listed by Cain 2020, CellChatDB v2, ConnectomeDB2025, Ding 2016, LIANA mouse consensus, NicheNet v1, OmniPath ligrecextra; BRADYKININ signalling; secreted signaling; KEGG: mmu04080; inferred from the human pair; stimulation; PMID 10422787, 34518695, 8063797, 9111052, 8856107, 9313952, 8735629
- Kng2: listed by Baccin 2020, CellChatDB v2, LIANA mouse consensus; BRADYKININ signalling; secreted signaling; KEGG: mmu04080; secreted ligand; curators' verdict: not expressed; PMID 8063797, 9111052, 10422787, 9313952
- A0A338P7D0: listed by OmniPath ligrecextra; stimulation; PMID 10422787, 8856107, 9111052, 8063797, 9313952, 34518695, 8735629
- Agt (Angiotensinogen): listed by NicheNet v1; predicted
- Anxa1 (Annexin A1): listed by NicheNet v1; predicted
- Apln (Apelin): listed by NicheNet v1; predicted
- App (Amyloid-beta precursor protein): listed by NicheNet v1; predicted
- Avp (Vasopressin-neurophysin 2-copeptin): listed by NicheNet v1; predicted
- C3 (Complement C3): listed by NicheNet v1; predicted
- Cck (Cholecystokinin): listed by NicheNet v1; predicted
- Ccl19 (C-C motif chemokine 19): listed by NicheNet v1; predicted
- Ccl20 (C-C motif chemokine 20): listed by NicheNet v1; predicted
- Ccl21a (C-C motif chemokine 21a): listed by NicheNet v1; predicted
- Ccl25 (C-C motif chemokine 25): listed by NicheNet v1; predicted
- Ccl28 (C-C motif chemokine 28): listed by NicheNet v1; predicted
- Ccl5 (C-C motif chemokine 5): listed by NicheNet v1; predicted
- Cort (Cortistatin): listed by NicheNet v1; predicted
- Cxcl1 (Growth-regulated alpha protein): listed by NicheNet v1; predicted
- Cxcl10 (C-X-C motif chemokine 10): listed by NicheNet v1; predicted
- Cxcl11 (C-X-C motif chemokine 11): listed by NicheNet v1; predicted
- Cxcl12 (Stromal cell-derived factor 1): listed by NicheNet v1; predicted
- Cxcl13 (C-X-C motif chemokine 13): listed by NicheNet v1; predicted
- Cxcl16 (C-X-C motif chemokine 16): listed by NicheNet v1; predicted
- Cxcl2 (C-X-C motif chemokine 2): listed by NicheNet v1; predicted
- Cxcl5 (C-X-C motif chemokine 5): listed by NicheNet v1; predicted
- Cxcl9 (C-X-C motif chemokine 9): listed by NicheNet v1; predicted
- Edn1 (Endothelin-1): listed by NicheNet v1; predicted
- Edn2 (Endothelin-2): listed by NicheNet v1; predicted
- Edn3 (Endothelin-3): listed by NicheNet v1; predicted
- F2 (Prothrombin): listed by NicheNet v1; predicted
- Gal (Galanin peptides): listed by NicheNet v1; predicted
- Gast (Gastrin): listed by NicheNet v1; predicted
- Gcg (Pro-glucagon): listed by NicheNet v1; predicted
- Ghrl (Appetite-regulating hormone): listed by NicheNet v1; predicted
- Gm13306: listed by NicheNet v1; predicted
- Gnrh1 (Progonadoliberin-1): listed by NicheNet v1; predicted
- Grp (Gastrin-releasing peptide): listed by NicheNet v1; predicted
- Hc: listed by NicheNet v1; predicted
- Hcrt (Hypocretin neuropeptide precursor): listed by NicheNet v1; predicted
- Hebp1 (Heme-binding protein 1): listed by NicheNet v1; predicted
- Insl5 (Insulin-like peptide INSL5): listed by NicheNet v1; predicted
- Kiss1 (Metastasis-suppressor KiSS-1): listed by NicheNet v1; predicted
- Nmb (Neuromedin-B): listed by NicheNet v1; predicted
- Nms (Neuromedin-S): listed by NicheNet v1; predicted
- Nmu (Neuromedin-U): listed by NicheNet v1; predicted
- Npb (Neuropeptide B): listed by NicheNet v1; predicted
- Npff (Pro-FMRFamide-related neuropeptide FF): listed by NicheNet v1; predicted
- Nps (Neuropeptide S): listed by NicheNet v1; predicted
- Npw: listed by NicheNet v1; predicted
- Npy (Pro-neuropeptide Y): listed by NicheNet v1; predicted
- Nts (Neurotensin/neuromedin N): listed by NicheNet v1; predicted
- Oxt (Oxytocin-neurophysin 1): listed by NicheNet v1; predicted
- Pdyn (Proenkephalin-B): listed by NicheNet v1; predicted
- Penk (Proenkephalin-A): listed by NicheNet v1; predicted
- Pf4 (Platelet factor 4): listed by NicheNet v1; predicted
- Pmch (Pro-MCH): listed by NicheNet v1; predicted
- Pnoc (Prepronociceptin): listed by NicheNet v1; predicted
- Pomc (Pro-opiomelanocortin): listed by NicheNet v1; predicted
- Ppbp: listed by NicheNet v1; predicted
- Ppy (Pancreatic polypeptide prohormone): listed by NicheNet v1; predicted
- Prok1 (Prokineticin-1): listed by NicheNet v1; predicted
- Prok2 (Prokineticin-2): listed by NicheNet v1; predicted
- Pyy (Peptide YY): listed by NicheNet v1; predicted
- Qrfp (Orexigenic neuropeptide QRFP): listed by NicheNet v1; predicted
- Rln3 (Relaxin-3): listed by NicheNet v1; predicted
- Saa1 (Serum amyloid A-1 protein): listed by NicheNet v1; predicted
- Sst (Somatostatin): listed by NicheNet v1; predicted
- Tac1 (Protachykinin-1): listed by NicheNet v1; predicted
- Tac2: listed by NicheNet v1; predicted
- Trh (Pro-thyrotropin-releasing hormone): listed by NicheNet v1; predicted
- Uts2 (Urotensin-2): listed by NicheNet v1; predicted
- Uts2b (Urotensin-2B): listed by NicheNet v1; predicted
- Xcl1 (Lymphotactin): listed by NicheNet v1; predicted